MNXR194791: molybdenum cofactor cytidylyltransferase

Reaction: MocA-M1-M2 (MNXM1137197) + PaoD (MNXM1137204) = Enzyme-ligand complex (MNXM162296)
Not balanced or not checked.
Compounds:
- MocA-M1-M2 (MNXM1137197; sabiorkM:31437)
- PaoD (MNXM1137204; sabiorkM:31444)
- Enzyme-ligand complex (MNXM162296; sabiorkM:29030)
EC numbers: 2.7.7.76 (molybdenum cofactor cytidylyltransferase)

The same reaction in each source database:
- SABIO-RK 15331: MocA-M1-M2 + PaoD = Enzyme-ligand complex
